MNXR206319: reaction in the MetaNetX namespace

Reaction: [3-[2-Aminoethoxy(hydroxy)phosphoryl]oxy-2-hydroxypropyl] octadeca-9,12-dienoate (MNXM1373374) [side 1] = [3-[2-Aminoethoxy(hydroxy)phosphoryl]oxy-2-hydroxypropyl] octadeca-9,12-dienoate (MNXM1373374) [side 2]
Mass and charge balanced. Transport between compartments.

The same reaction in each source database:
- VMH PELINL_HSt1e: 1-Linoleoylglycerophosphoethanolamine (Delta 9,12) [extracellular] => 1-Linoleoylglycerophosphoethanolamine (Delta 9,12) [cytosol]
